COL28A1: pathway-derived functional interactions
Reactome functional interaction network. Organism: Homo sapiens.

- COL28A1 is acted on by [catalysis] CRTAP, P3H1, PPIB.
- COL28A1 is functionally linked, without direction, to [same complex, shared input] SERPINH1.